RHEA:64288: 2 nataloe emodin + reduced [NADPH--hemoprotein reductase] + O2 = cladofulvin + oxidized [NADPH--hemoprotein reductase] + 2 H2O + H(+)

Left side:
- 2 x nataloe emodin [nataloe-emodin(1−)]: CHEBI:152055; formula C15H9O5, charge -1; SMILES Cc1cc(O)c2c(c1)C(=O)c1ccc([O-])c(O)c1C2=O
- reduced [NADPH--hemoprotein reductase]: GENERIC:11964; reactive part FMNH2 (CHEBI:57618)
- O2 [dioxygen]: CHEBI:15379; formula O2, charge 0; SMILES O=O
Right side:
- cladofulvin [cladofulvin(2−)]: CHEBI:152057; formula C30H16O10, charge -2; SMILES Cc1cc2c(c(O)c1-c1c(C)cc(O)c3c1C(=O)c1ccc([O-])c(O)c1C3=O)C(=O)c1c(ccc([O-])c1O)C2=O
- oxidized [NADPH--hemoprotein reductase]: GENERIC:11965; reactive part FMN (CHEBI:58210)
- H(+) [hydron]: CHEBI:15378; formula H, charge 1; SMILES [H+]
- 2 x H2O [water]: CHEBI:15377; formula H2O, charge 0; SMILES O
Reaction SMILES (left to right): CC1=CC2=C(C(=O)C3=C(C=CC([O-])=C3O)C2=O)C(O)=C1.CC1=CC2=C(C(=O)C3=C(C=CC([O-])=C3O)C2=O)C(O)=C1.CC1=C(C)C=C2C(=C1)NC1=C(NC(=O)NC1=O)N2C[C@H](O)[C@H](O)[C@H](O)COP(=O)([O-])[O-].O=O>>CC1=CC(O)=C2C(=O)C3=C(C=CC([O-])=C3O)C(=O)C2=C1C1=C(C)/C=C2/C(=O)C3=C(C(=O)\C2=C/1O)C(O)=C([O-])C=C3.CC1=C(C)C=C2C(=C1)/N=C1/C(=O)[N-]C(=O)N=C1N2C[C@H](O)[C@H](O)[C@H](O)COP(=O)([O-])[O-].[H]O[H].[H]O[H].[H+]
Status: approved, chemically balanced.

Enzymes curated in Swiss-Prot (1 proteins, 1 organisms):
- Fulvia fulva (Tomato leaf mold) (Passalora fulva): claM, Cytochrome P450 monooxygenase claM (P0CU70; physiological direction left-to-right; experimental; PMID:27274078)

Literature: PMID:27274078
